A compound

[Properties]
- Formula: C15H22N2O17P2
- Exact mass: 564.0394
- Mol weight: 564.29

[Reactions]
- this compound + L-Glutamate <=> UDP-kanosamine + 2-Oxoglutarate (R06586, EC 2.6.1.-)
- UDP-glucose + NAD+ <=> this compound + NADH + H+ (R06594, EC 1.1.1.-)

[Pathways]
- Neomycin, kanamycin and gentamicin biosynthesis (map00524)
- Biosynthesis of ansamycins (map01051)
- Biosynthesis of secondary metabolites (map01110)
- Biosynthesis of nucleotide sugars (map01250)

This compound is UDP-3-ketoglucose.
KEGG compound C12210
Also called: UDP-3-keto-D-glucose

[Cross-references]
- PubChem: 14355
- NIKKAJI: J2.781.468I
